Text mining of the figure suggests these Homo sapiens genes: VAV1, PAK2, PARP11, UBA1, CD4, PRELP, TAP2, MED12, CSF3R, DLG2, SPN, REN, ERBB3, BRS3, PTPN11, CFLAR, PDE4C, IL2RG, PTPN22, IL21, PTPN2, HCFC1, EPOR, TRIM14, RGS1, ZMIZ2, IGF1R, CACNB2, DHRS7

Caption: IL2RG-centered gene subnetwork. Network shows connected genes based on pathway (red lines) and physical interactions (brown). The data was filtered by eliminating colocalization, coexpression, genetic interactions, and shared protein domains from the clustering criteria, but maintaining physical and pathway interactions. Shades of red represent the level of upregulation, and green represents downregulation of each gene
Paper: Astrocyte-specific overexpressed gene signatures in response to methamphetamine exposure in vitro. Nikki Bortell, et al. J Neuroinflammation. 2017;14:49. PMC5345234, Fig. 9
Pathway figure: IL2RG-centered gene subnetwork
